Curated lipid reactions of one Homo sapiens enzyme (SwissLipids):

- 1-hexadecanoyl-2-(5Z,8Z,11Z,14Z-eicosatetraenoyl)-sn-glycero-3-phosphocholine + H2O => 1-hexadecanoyl-sn-glycero-3-phosphocholine + H+ + (5Z,8Z,11Z,14Z)-eicosatetraenoate [RHEA:40428]
- H2O + 1-hexadecanoyl-2-(9Z,12Z-octadecadienoyl)-sn-glycero-3-phosphocholine => H+ + (9Z,12Z)-octadecadienoate + 1-hexadecanoyl-sn-glycero-3-phosphocholine [RHEA:40812]
- 1-hexadecanoyl-2-(9Z-octadecenoyl)-sn-glycero-3-phosphocholine + H2O => (9Z)-octadecenoate + H+ + 1-hexadecanoyl-sn-glycero-3-phosphocholine [RHEA:38780]

This is PLA2G4D (Cytosolic phospholipase A2 delta, Q86XP0), Homo sapiens.